Working model for Suv4-20h2 and H4K20me3 effects on cell cycle progression in embryos
SUV4-20 activity in the preimplantation mouse embryo controls timely replication. André Eid, et al. Genes Dev. 2016 Nov 15;30(22):2513-2526. PMC5159666, F5

Working model for Suv4-20h2 and H4K20me3 effects on cell cycle progression in embryos. Expression of Suv4-20h2 establishes higher levels of H4K20me3, which is a known target of ORCA. In turn, ORCA can recruit ORC during early S phase to replication origins. The increased levels of H4K20me3 lead to increased ORC loading, which would result in higher levels of ssDNA, as measured by EdU labeling. The increase in ssDNA can activate the ATR pathway, which promotes CHK2 phosphorylation, leading to the activation of the intra-S-phase checkpoint, causing a delay in cell cycle progression and developmental arrest.

Automatic matches of the figure's words to Homo sapiens gene names (unchecked): CHEK1, ATR, MCM3, LRWD1, KMT5C
